Pathway figure: The  Drosophila  Toll and Imd pathways
Paper: Evolutionary rate patterns of genes involved in the Drosophila Toll and Imd signaling pathway. Ming Han, et al. BMC Evol Biol. 2013;13:245-245. PMC3826850, F1
Text mining of the figure suggests these Homo sapiens genes: FADD, DEAF1, REL

Caption: The Drosophila Toll and Imd pathways.
